Complex: EARP complex
Species: Homo sapiens
Database: CORUM
Synonyms: Endosome-associated recycling protein complex
Functions: endocytic recycling
Cell line: HeLa cells
Purification: coimmunoprecipitation; molecular sieving
Reference: PMID 25799061

Subunits (4):
- VPS52 (VPS52 subunit of GARP complex): Vacuolar protein sorting-associated protein 52 homolog
- VPS53 (VPS53 subunit of GARP complex): Vacuolar protein sorting-associated protein 53 homolog
- VPS50 (VPS50 subunit of EARP/GARPII complex): Syndetin
- VPS51 (VPS51 subunit of GARP complex): Vacuolar protein sorting-associated protein 51 homolog
